# DNA repair metallo-beta-lactamase (DRMBL)
Organism: Homo sapiens
Source: UniProt family, family

Members (3):
- DCLRE1A, DCLRE1B, DCLRE1C